pknox1.2 (ZFIN:ZDB-GENE-020123-1)
Organism: Danio rerio
Type: Gene Ontology causal activity model

Annotated activities:
- pknox1.2 acts causally upstream of or within retinoic acid receptor signaling pathway [PMID 20423710]
- pknox1.2 acts causally upstream of or within pharyngeal system development [PMID 20423710]